Pathway figure: The murine parturition pathway
Paper: Activation of Gq/11 in the Mouse Corpus Luteum Is Required for Parturition. Rachel Mejia, et al. Mol Endocrinol. 2015 Feb;29(2):238-246. PMC4318882, Figure 7
Text mining of the figure suggests these Homo sapiens genes: GAA, NR4A1, STAT5B

Caption: The murine parturition pathway. The high levels of progesterone needed to maintain uterine quiescence during pregnancy are the result of a high rate of de novo synthesis and silencing of Ark1c18, a gene coding for 20α-hydroxysteroid dehydrogenase (20α-HSD), the enzyme that inactivates progesterone by converting it to 20α-hydroxyprogesterone. The silencing of Ark1c18 requires activation of the prolactin receptor (PrlR) and is mediated by signal transducer and activator of transcription 5b (Stat5b). Towards the end of pregnancy, uterine derived PGF2α engages the luteal FPR and activates Gq/11 to generate Gαq/11. The latter mediate the induction of luteal Akr1c18 that ultimately causes a drop in progesterone and precipitates parturition. The contribution made by this article is highlighted by the green rectangle. Nr4a1, a transcription factor that is proposed to mediate the enhanced expression of Ark1c18, is shown in gray, because redundant (but as yet undefined) pathways appear to mediate this induction (see text).
